Glutathione biosynthesis in Salmonella paratyphi B (strain ATCC BAA-1250 / SPB7)

Class: Sulfur metabolism

Sub-pathway: glutathione from L-cysteine and L-glutamate
Step 1 of 2: Glutamate--cysteine ligase, gene gshA (SPAB_03503), UniProt A9N0B5, EC 6.3.2.2
  L-cysteine + L-glutamate + ATP = gamma-L-glutamyl-L-cysteine + ADP + phosphate + H(+) [RHEA:13285]
  Evidence for the pathway: by sequence model
